Relations of Homo sapiens AS3MT in PathBank, through Pathway Commons
Pathway Commons derived these pairs by rule from the database's reactions. Any PMIDs belong to those reactions, and may not test the pair.

AS3MT catalyses a step that follows the step catalysed by GAMT; GNMT; MAT2A [PMID 9175157, 10514445, 10644686, 12163696, 16407288]; MAT2B [PMID 9175157, 10514445, 10644686, 12163696, 16407288].
AS3MT catalyses a step that precedes the step catalysed by AHCY [PMID 9586999, 12590576, 15024124, 16407288]; GAMT; GNMT.